L-arginine biosynthesis in Physcomitrium patens (Spreading-leaved earth moss) (Physcomitrella patens)

Class: Amino-acid biosynthesis

Sub-pathway: L-ornithine and N-acetyl-L-glutamate from L-glutamate and N(2)-acetyl-L-ornithine (cyclic)
Step 1 of 1: Arginine biosynthesis bifunctional protein ArgJ, chloroplastic, gene PHYPADRAFT_213576, UniProt A9SLE5, EC 2.3.1.35, 2.3.1.1
  N(2)-acetyl-L-ornithine + L-glutamate = N-acetyl-L-glutamate + L-ornithine [RHEA:15349]
  L-glutamate + acetyl-CoA = N-acetyl-L-glutamate + CoA + H(+) [RHEA:24292]
  Location: Plastid, chloroplast
  Function: Catalyzes two activities which are involved in the cyclic version of arginine biosynthesis: the synthesis of acetylglutamate from glutamate and acetyl-CoA, and of ornithine by transacetylation between acetylornithine and glutamate.
  Evidence for the pathway: by sequence model

Sub-pathway: N(2)-acetyl-L-ornithine from L-glutamate
Step 1 of 4: Arginine biosynthesis bifunctional protein ArgJ, chloroplastic, gene PHYPADRAFT_213576, UniProt A9SLE5, EC 2.3.1.35, 2.3.1.1
  N(2)-acetyl-L-ornithine + L-glutamate = N-acetyl-L-glutamate + L-ornithine [RHEA:15349]
  L-glutamate + acetyl-CoA = N-acetyl-L-glutamate + CoA + H(+) [RHEA:24292]
  Location: Plastid, chloroplast
  Function: Catalyzes two activities which are involved in the cyclic version of arginine biosynthesis: the synthesis of acetylglutamate from glutamate and acetyl-CoA, and of ornithine by transacetylation between acetylornithine and glutamate.
  Evidence for the pathway: by sequence model
